IL-9 signaling pathway
Bos taurus pathway, WikiPathways WP974
This pathway was inferred from Homo sapiens pathway WP22 with a 96.0% conversion rate.
Classified as: Interleukin mediated signaling pathway; interleukin-9 signaling pathway

IL-9 is a multifunctional cytokine, belong to a family of cytokines. IL-9 was initially reported as a T cell growth factor in mice. It is now known to target multiple cell types. It plays an important role in the expansion and recruitment of mast cells in response to intestinal nematode infection or during autoimmune encephalomyelitis. It is also known to act on various cell types known to be involved in asthma including T cells, B cells, mast cells, eosinophils, neutrophils, and epithelial cells. IL 9 can promote the expression of TGF-beta in lipopolysaccharide induced monocytes and macrophages. IL-9 is also known to play important roles in conditions including airway inflammation, EAE and parasitic infections. Mitogen-activated protein kinase pathway is activated transiently by IL-9, which in turn leads to the growth stimulation of hematopoietic cell lines. IL-9 signals through the heterodimeric receptor composed of a specific chain (IL-9R) and a gamma chain (IL2RG), which is shared between IL-2, IL-4, IL-7, IL15 and IL-21. The IL-9R and IL-2RG associates with JAK1 and JAK3 respectively. Receptor engagement results in JAK1- JAK3 cross phosphorylation and activation of the JAK proteins which leads to the activation of Signal transducer and activator of transcription (STAT-1, STAT-3 and STAT-5) and Insulin receptor substrate 1 and 2 (IRS1 and IRS2)/PI3K cascades. IL-9 stimulation also results in the activation of MEK/ERK signaling cascade.

Please access this pathway at NetSlim database.

If you use this pathway, please cite the following paper:
Kandasamy, K., Mohan, S. S., Raju, R., Keerthikumar, S., Kumar, G. S. S., Venugopal, A. K., Telikicherla, D., Navarro, J. D., Mathivanan, S., Pecquet, C., Gollapudi, S. K., Tattikota, S. G., Mohan, S., Padhukasahasram, H., Subbannayya, Y., Goel, R., Jacob, H. K. C., Zhong, J., Sekhar, R., Nanjappa, V., Balakrishnan, L., Subbaiah, R., Ramachandra, Y. L., Rahiman, B. A., Prasad, T. S. K., Lin, J., Houtman, J. C. D., Desiderio, S., Renauld, J., Constantinescu, S. N., Ohara, O., Hirano, T., Kubo, M., Singh, S., Khatri, P., Draghici, S., Bader, G. D., Sander, C., Leonard, W. J. and Pandey, A. (2010). NetPath: A public resource of curated signal transduction pathways.  Genome Biology . 11:R3.

How the pathway is wired:
- IL9R {P} -> JAK1
- JAK1 -> JAK1
- JAK1 -> CDK9
- CDK9 -> GRB2
- STAT1 {P} -> STAT1
- STAT1 -> STAT1 {P} (dashed line)
- STAT3 {P} -> STAT3 {P} (dashed line)
- IL2RG -> JAK3
- JAK3 -> JAK3
- MAP2K2 -> MAPK1 {P} (dashed line)
- STAT5B -> STAT5B {P} (dashed line)

Members (17): STAT1, STAT5B, MAPK3, GRB2, STAT3, PIK3R2, STAT5A, CDK9, MAPK1, IL9, JAK3, IL2RG, MAP2K2, PIK3R1, JAK1, IL9R, MAP2K1

Diagram labels: IL-9 Signaling Pathway; LEGEND; mRNA; Protein; Enzyme complex; Protein-protein interaction; Leads to through unknown mechanism; Positive regulation of gene expression; Negative regulation of gene expression; Auto catalysis; Acetylation; Deacetylation; Phosphorylation; Dephosphorylation; Sumoylation; Desumoylation; Ubiquitination; Deubiquitination; Methylation; Demethylation; Palmitoylation; Proteolytic cleavage; Inhibition; Transport; Induced catalysis; Translocation; Plasma membrane; Cytoplasm; Extracellular; Endosome; Endoplasmic reticulum; Golgi apparatus; Mitochondrion; Nucleus
References:
- Kandasamy K et al. (2010) NetPath: a public resource of curated signal transduction pathways. Genome Biol. PMID 20067622